1,4-dihydroxy-2-naphthoate biosynthesis in Kineococcus radiotolerans (strain ATCC BAA-149 / DSM 14245 / SRS30216)

Class: Quinol/quinone metabolism

Sub-pathway: 1,4-dihydroxy-2-naphthoate from chorismate
Step 2 of 7: 2-succinyl-5-enolpyruvyl-6-hydroxy-3-cyclohexene-1-carboxylate synthase, gene menD (Krad_0646), UniProt A6W5P6, EC 2.2.1.9
  isochorismate + 2-oxoglutarate + H(+) = 5-enolpyruvoyl-6-hydroxy-2-succinyl-cyclohex-3-ene-1-carboxylate + CO2 [RHEA:25593]
  Cofactors: Mg(2+), Mn(2+), thiamine diphosphate
  Evidence for the pathway: by sequence model
